# ThiR regulon

Organism: Pyrobaculum islandicum DSM 4184
Source: RegPrecise 3
Regulator type: Transcription factor
Regulation mode: repressor
Size: 6 genes in 5 operons
Method: comparative genomics reconstruction; positions are relative to the first gene's start codon

Regulated operons:
- tenA1-tenA2. Site: AAAAAATTTTTAT at -33 (score 5.2). Genes: tenA1 (Pisl_1974): Thiaminase II (EC 3.5.99.2); tenA2 (Pisl_1975): Thiaminase.
- thi4. Site: AAAAGATATTTAT at 3 (score 4.5). Genes: thi4 (Pisl_1998): Thiazole biosynthetic enzyme Thi4.
- thiDN. Site: AAAAAATTGTTAT at -11 (score 4.8). Genes: thiDN (Pisl_1419): Phosphomethylpyrimidine kinase (EC 2.7.4.7) / Thiamin-phosphate synthase ThiN (EC 2.5.1.3).
- thiC. Site: AAAATCTTTTTAT at -33 (score 4.7). Genes: thiC (Pisl_1450): Thiamin biosynthesis protein ThiC.
- thiT. Site: ATAAAAATTTTTT at -35 (score 5.2). Genes: thiT (Pisl_1973): Predicted thiamin transporter ThiT.

Biological process: Thiamine transport; Thiamine biosynthesis
Effector: Thiamine phosphate
Regulator family: [Other]
Regulator locus tag: Pisl_0839
Regulog: ThiR - Thermoproteales
